RASIP1 (Homo sapiens): relations recorded in Comparative Toxicogenomics Database
This database curates links between chemicals and genes. Its gene-to-gene pairs are inferred by rule, often only because both genes are linked to the same chemical, so the cited papers may not show a direct effect.

RASIP1 is affected by 8-Br-cAMP [PMID 22079614]; Arsenic [PMID 25304211]; CGP 52608 [PMID 28238834]; FR900359 [PMID 37730182]; Zinc deficiency [PMID 18356318]; atrazine [PMID 22378314]; benzo[a]pyrene [PMID 27901495]; bisphenol A [PMID 31629898, 32387340]; butan-1-ol [PMID 29432896]; butanal [PMID 26079696]; ethanol [PMID 29432896]; hydrogen peroxide [PMID 20044591]; isobutanol [PMID 29432896]; phenol red [PMID 31629898]; sodium arsenite [PMID 34032870]; sunitinib [PMID 31533062]; vorinostat [PMID 27188386].
RASIP1 is in a complex with RORA.